RHEA:28510: arbutin 6-phosphate + H2O = beta-D-glucose 6-phosphate + hydroquinone

Left side:
- arbutin 6-phosphate [arbutin 6-phosphate(2-)]: CHEBI:60929; formula C12H15O10P, charge -2; SMILES O=P([O-])([O-])OC[C@H]1O[C@@H](Oc2ccc(O)cc2)[C@H](O)[C@@H](O)[C@@H]1O
- H2O [water]: CHEBI:15377; formula H2O, charge 0; SMILES O
Right side:
- beta-D-glucose 6-phosphate [β-D-glucose 6-phosphate(2−)]: CHEBI:58247; formula C6H11O9P, charge -2; SMILES O=P([O-])([O-])OC[C@H]1O[C@@H](O)[C@H](O)[C@@H](O)[C@@H]1O
- hydroquinone: CHEBI:17594; formula C6H6O2, charge 0; SMILES Oc1ccc(O)cc1
Reaction SMILES (left to right): O=P([O-])([O-])OC[C@H]1O[C@@H](OC2=CC=C(O)C=C2)[C@H](O)[C@@H](O)[C@@H]1O.[H]O[H]>>O=P([O-])([O-])OC[C@H]1O[C@@H](O)[C@H](O)[C@@H](O)[C@@H]1O.OC1=CC=C(O)C=C1
Status: approved, chemically balanced.
Cross-references: EcoCyc RXN0-5295; MetaCyc RXN0-5295; KEGG R05133

Literature: PMID:10572139
